smad3b (ZFIN:ZDB-GENE-030128-4)
GO-CAM causal activity model. Organism: Danio rerio.

Annotated activities:
- smad3b has protein binding; input tob1a [physical interaction: PMID 16890162]